GRK1: pathway-derived functional interactions
Reactome functional interaction network. Organism: Homo sapiens.

- GRK1 acts on [activation, catalysis] RHO.
- GRK1 acts on [catalysis] ADORA3, ADRA2B, ADRA2C, ADRB1, ADRB2, ADRB3, CHRM2, CHRM4, DRD2, DRD4, GRM2, GRM3, GRM4, GRM6, GRM7, GRM8, HRH2, HTR1A, HTR1B, HTR1D, HTR1E, HTR1F, HTR4, HTR5A, HTR6, HTR7, OPRD1, OPRK1, OPRL1, OPRM1, SSTR1, SSTR2, SSTR3, SSTR4, SSTR5.
- GRK1 inhibits (-) [inhibition] GRK4, GRK7.
- GRK1 is acted on by [catalysis] CALML3.
- GRK1 is functionally linked, without direction, to [same complex, same reaction, shared input] RCVRN.
- GRK1 is functionally linked, without direction, to [same reaction] CALM3, SAG.